Reaction: hydrogencarbonate [side 1] + 2,4-dinitrophenyl-S-glutathione [side 1] + Sulfochenodeoxycholate [side 2] = hydrogencarbonate [side 2] + 2,4-dinitrophenyl-S-glutathione [side 2] + Sulfochenodeoxycholate [side 1]
Mass and charge balanced. Transport between compartments.
Compounds:
- hydrogencarbonate (MNXM1094693; chebi:17544), CHO3, charge -1, SMILES [H]OC(=O)[O-]
- 2,4-dinitrophenyl-S-glutathione (MNXM1101886; chebi:133977), C16H18N5O10S, charge -1, SMILES [NH3+][C@@H](CCC(=O)N[C@@H](CSC1=C([N+](=O)[O-])C=C([N+](=O)[O-])C=C1)C(=O)NCC(=O)[O-])C(=O)[O-]
- Sulfochenodeoxycholate (MNXM163000; biggM:HC02220), C24H40O7S, charge 0, SMILES C[C@H](CCC(=O)O)[C@H]1CC[C@H]2[C@@H]3C(O)C[C@@H]4C[C@H](OS(=O)(=O)O)CC[C@]4(C)[C@H]3CC[C@]12C

The same reaction in each source database:
- BiGG: Bicarbonate [extracellular] + S-glutathionyl-2-4-dinitrobenzene [extracellular] + Sulfochenodeoxycholate [cytosol] = Bicarbonate [cytosol] + S-glutathionyl-2-4-dinitrobenzene [cytosol] + Sulfochenodeoxycholate [extracellular]

Names: Resistance-Nodulation-Cell Division (RND)
EC numbers: 2.A.60.1.14
Source identifiers: BiGG r2191
MetaNetX MNXR106088
